Caption: Methylotrophic metabolism in the Aminobacter genus. Genes are colored according to the metabolic pathway (see key). (a) Demethylation of methylamines: tmm, trimethylamine monooxygenase; tmd, trimethylamine-N-oxide demethylase; tmoP, trimethylamine-N-oxide permease; dmmDABC, subunits of the putative dimethylamine monooxygenase. (b) NMG pathway: gmaS glutamate-methylamine ligase; mgsABC, N-methylglutamate synthase subunits; mgdABCD, N-methylglutamate dehydrogenase subunits. (c) CH2=THF oxidation: folD, 5,10 methylene tetrahydrofolate dehydrogenase/methenyl tetrahydrofolate cyclohydrolase, purU formyl tetrahydrofolate deformylase; fdhGBACD, NAD-dependent formate dehydrogenase subunits. (d) Serine cycle: glyA, serine hydroxymethyltransferase; sga, serine glyoxylate aminotransferase; hpr, hydroxypyruvate reductase, gck, glycerate 2-kinase; eno, enolase; ppc phosphoenolpyruvate carboxylase; mdh, malate dehydrogenase; mtkAB, malate-CoA ligase; mcl, malyl-CoA lyase. The scyR (serine cycle regulator) gene encoding a putative transcriptional regulator is not shown in figure. (e) Methyl halide degradation: cmuA, methyltransferase I; cmuB, methyltransferase II; metF, 5,10-methylenetetrahydrofolate reductase. Orange circles indicate the location in the A. aminovorans KCTC 2477 genome (C for chromosome and P for plasmid).
Paper: Phylogenomic Reconstruction and Metabolic Potential of the Genus Aminobacter. Irene Artuso, et al. Microorganisms. 2021 Jun;9(6):1332. PMC8235418, F6
Pathway figure: Phylogenomic Reconstruction and Metabolic Potential of the Genus Aminobacter
